Organism: Homo sapiens
Source: iPTMnet

Substrates (phosphorylation sites) (22):
- CDKN1A (cyclin dependent kinase inhibitor 1A): S114 (UniProt); PMID 18794347
- CTNNB1 (catenin beta 1): S23 (UniProt); S29 (UniProt); S33 (UniProt); S37 (UniProt); T41 (UniProt); PMID 12027456, 20307497
- DNM1 (dynamin 1): S774 (UniProt); PMID 29668686
- DPYSL2 (dihydropyrimidinase like 2): T514 (UniProt); PMID 21406692
- E2F1 (E2F transcription factor 1): S403 (UniProt); T433 (UniProt); PMID 17050006
- ENDOG (endonuclease G): S288 (UniProt); T128 (UniProt); PMID 33473107
- GYS1 (glycogen synthase 1): S653 (UniProt); PMID 35690592
- HIF1A (hypoxia inducible factor 1 subunit alpha): S551 (UniProt); S589 (UniProt); T555 (UniProt); PMID 20889502
- HSF1 (heat shock transcription factor 1): S303 (UniProt); PMID 11447121
- JUN (Jun proto-oncogene, AP-1 transcription factor subunit): S243 (UniProt); S249 (UniProt); T239 (UniProt); PMID 1846781
- MAPT (microtubule associated protein tau): T548 (UniProt); PMID 14690523
- MCL1 (MCL1 apoptosis regulator, BCL2 family member): S159 (UniProt); PMID 16543145
- MUC1 (mucin 1, cell surface associated): S1227 (UniProt); PMID 23186163
- NFKB1 (nuclear factor kappa B subunit 1): S903 (UniProt); S907 (UniProt); PMID 12871932
- NR1D1 (nuclear receptor subfamily 1 group D member 1): S55 (UniProt); S59 (UniProt); PMID 16484495
- NR3C1 (nuclear receptor subfamily 3 group C member 1): S404 (UniProt); PMID 18838540
- PRKCE (protein kinase C epsilon): S346 (UniProt); PMID 19662078
- PTEN (phosphatase and tensin homolog): T366 (UniProt); PMID 12297295
- RICTOR (RPTOR independent companion of MTOR complex 2): T1695 (UniProt); PMID 25897075
- SIK1 (salt inducible kinase 1): T182 (UniProt); PMID 14976552
- SPAG5 (sperm associated antigen 5): S974 (UniProt); T111 (UniProt); T937 (UniProt); T978 (UniProt); PMID 18055457
- ZC3HAV1 (zinc finger CCCH-type containing, antiviral 1): S257 (UniProt); S271 (UniProt); PMID 19690332, 18669648

Enzyme: GSK3-beta
